LexA regulon
Escherichia coli str. K-12 substr. MG1655, CollecTF

Regulator gene: P0A7C2, DNA-binding transcriptional repressor LexA

Repressed targets (15):
- rmuC (b3832), putative recombination limiting protein RmuC: site AACTGGACGTTTGTACAGCA at NC_000913.2:4015293-4015312, EMSA, PSSM site search, PMID 10760155
- polB (b0060), DNA polymerase II: site GACTGTATAAAACCACAGCC at NC_000913.2:65834-65853, EMSA, PSSM site search, PMID 10760155
- ydjM (b1728), inner membrane protein YdjM: site TACTGTACGTATCGACAGTT at NC_000913.2:1808201-1808220, EMSA, Hydroxyl-radical footprinting, Northern blot, PSSM site search, PMID 10760155; site CACTGTATAAAAATCCTATA at NC_000913.2:1808183-1808202, EMSA, Hydroxyl-radical footprinting, Northern blot, PSSM site search, PMID 10760155
- dinQ (b4613), membrane toxin DinQ: site TACTGTATGATTATCCAGTT at NC_000913.2:3646003-3646022, Northern blot, PSSM site search, PMID 10760155
- hokE (b4415), small toxic polypeptide HokE: site CACTGTATAAATAAACAGCT at NC_000913.2:606863-606882, Northern blot, PSSM site search, PMID 10760155
- ybfE (b0685), ribbon-helix-helix domain-containing protein YbfE: site AACTGATTAAAAACCCAGCG at NC_000913.2:711238-711257, Northern blot, PSSM site search, PMID 10760155
- tisB (b4618), membrane-depolarizing toxin TisB: site TACTGTTTATTTATACAGTA at NC_000913.2:3851322-3851341, Northern blot, PSSM site search, PMID 10760155
- insK (b3558), IS150 conserved protein InsB: site AGCTGTATTTGTCTCCAGTA at NC_000913.2:3719633-3719652, Northern blot, PSSM site search, PMID 10760155
- symE (b4347), nucleoid-associated protein SymE: site TACTGATGATATATACAGGT at NC_000913.2:4577939-4577958, Northern blot, PSSM site search, PMID 10760155
- cho (b1741), excinuclease Cho: site CACTGGATAGATAACCAGCA at NC_000913.2:1821506-1821525, Northern blot, PSSM site search, PMID 10760155
- yehH (b4499), pseudo: site AACTGGATAAAATTACAGGG at NC_000913.2:2194469-2194488, Northern blot, PSSM site search, PMID 10760155
Operon b1183 to b1184
  - umuD (b1183), DNA polymerase V protein UmuD: site TACTGTATATAAAAACAGTA at NC_000913.2:1229951-1229970, Northern blot, PSSM site search, PMID 10760155
  - umuC (b1184), DNA polymerase V catalytic protein
- recA (b2699), DNA recombination/repair protein RecA: site TACTGTATGCTCATACAGTA at NC_000913.2:2821851-2821870, Northern blot, PSSM site search, PMID 10760155
- yafQ (b0225), ribosome-dependent mRNA interferase toxin YafQ: site CTGAATAAATATACAG at NC_000913.2:246519-246534, EMSA, qRT-PCR [RNA], PMID 19210620
